Oxaloacetates
Rattus norvegicus, Comparative Toxicogenomics Database, MeSH D010071

Effects on cell and tissue processes:
- Oxaloacetates inhibits the reaction [Potassium Cyanide inhibits the reaction [S-(1,2-dichlorovinyl)cysteine results in increased cell death]], in Kidney Tubules, Proximal, Cells, Cultured (PMID 7476924)
- Oxaloacetates inhibits the reaction [Potassium Cyanide inhibits the reaction [S-(1,2-dichlorovinyl)cysteine results in increased response to oxidative stress]], in Kidney Tubules, Proximal, Cells, Cultured (PMID 7476924)
